Compound: 1-Naphthalenesulfonic acid
KEGG compound C16201
Also called: Naphthalene-1-sulfonate

[Properties]
Formula: C10H8O3S
Exact mass: 208.0194
Mol weight: 208.24

[Reactions]
1-Naphthalenesulfonic acid + Oxygen <=> Naphthalene-1,2-diol + Sulfite (R07698, EC 1.14.99.-)

[Pathways]
Naphthalene degradation (map00626)

[Cross-references]
CAS: 85-47-2
PubChem: 47205509
ChEBI: 30895
NIKKAJI: J124.113C
